Relations of Homo sapiens PATZ1 in HumanCyc, through Pathway Commons
These relations were computed from reaction records, so a cited paper may support only one of the underlying steps.

PATZ1 catalyses a step that follows the step catalysed by OGA [PMID 11788610].